Curated model of A. baumannii ATCC 19606 (BioModels MODEL2406250008): Fatty acid metabolism (decanoic acid; c10:0)
Organism: Acinetobacter baumannii ATCC 19606 = CIP 70.34 = JCM 6841
1 reaction and 24 genes.

- Decanoic acid + 5 CoA + 4 FAD + 4 NAD+ + ATP -> 5 Acetyl-CoA + 4 FADH2 + 4 NADH + AMP + Diphosphate in the cytoplasm. oxidation of decanoic acid (EC 6.2.1.3, 1.3.99.-, 1.3.99.3, 1.3.99.13, 4.2.1.17, 1.1.1.35, 2.3.1.16, 2.3.1.9, 1.3.99.7), encoded by PROKKA_00477 and (PROKKA_03590 or PROKKA_02492 or PROKKA_00821) and PROKKA_02218 and (PROKKA_03336 or PROKKA_00914) and (PROKKA_02348 or PROKKA_01590 or PROKKA_03335) and (PROKKA_00996 or PROKKA_00568 or PROKKA_03338 or PROKKA_03672 or PROKKA_03728 or PROKKA_03089 or PROKKA_01638 or PROKKA_02023 or PROKKA_03742 or PROKKA_03721 or PROKKA_03671 or PROKKA_00204 or PROKKA_00821 or PROKKA_00997) and PROKKA_00822.